Possible Homo sapiens genes, matched automatically to the figure's text: TRPC1, STIM1, RYR3, RYR2, ORAI1

Caption: Ca2+ channels in the ER are involved in regulating neuroinflammation, apoptosis, tau phosphorylation and Aβ deposition, leading to cognitive impairment. The accumulation of Aβ in neuronal cells induces Ca2+ influx from the intracellular Ca2+ store, namely, the ER. In addition, Ca2+ depletion from the ER triggers sustained extracellular Ca2+ influx to the cytosol via a SOCE pathway, including TRPC1 and Orai1, by activating the Stim. During these processes, InsP3R and RyR2 play important roles in inducing Ca2+ influx from the ER to the cytosol, regulating apoptosis, neurogenesis, tau phosphorylation and Aβ deposition and subsequently leading to cognitive impairment. ER, endoplasmic reticulum; SOCE, store-operated calcium entry.
Paper: Calcium Ions Aggravate Alzheimer’s Disease Through the Aberrant Activation of Neuronal Networks, Leading to Synaptic and Cognitive Deficits. Pei-Pei Guan, et al. Front Mol Neurosci. 2021;14:757515. PMC8674839, F2
Pathway figure: Calcium Ions Aggravate Alzheimer’s Disease Through the Aberrant Activation of Neuronal Networks, Leading to Synaptic and Cognitive Deficits
